RHEA:41692: 1-O-hexadecyl-2-butanoyl-sn-glycero-3-phosphocholine + H2O = 1-O-hexadecyl-sn-glycero-3-phosphocholine + butanoate + H(+)

Left side:
- 1-O-hexadecyl-2-butanoyl-sn-glycero-3-phosphocholine [1-hexadecyl-2-butanoyl-sn-glycero-3-phosphocholine]: CHEBI:78368; formula C28H58NO7P, charge 0; SMILES CCCCCCCCCCCCCCCCOC[C@H](COP(=O)([O-])OCC[N+](C)(C)C)OC(=O)CCC
- H2O [water]: CHEBI:15377; formula H2O, charge 0; SMILES O
Right side:
- 1-O-hexadecyl-sn-glycero-3-phosphocholine [lysophosphatidylcholine O-16:0/0:0]: CHEBI:64496; formula C24H52NO6P, charge 0; SMILES CCCCCCCCCCCCCCCCOC[C@@H](O)COP(=O)([O-])OCC[N+](C)(C)C
- butanoate [butyrate]: CHEBI:17968; formula C4H7O2, charge -1; SMILES CCCC(=O)[O-]
- H(+) [hydron]: CHEBI:15378; formula H, charge 1; SMILES [H+]
Reaction SMILES (left to right): CCCCCCCCCCCCCCCCOC[C@H](COP(=O)([O-])OCC[N+](C)(C)C)OC(=O)CCC.[H]O[H]>>CCCCCCCCCCCCCCCCOC[C@@H](O)COP(=O)([O-])OCC[N+](C)(C)C.CCCC(=O)[O-].[H+]
Status: approved, chemically balanced.
Specific form of: a 1-O-alkyl-2-acyl-sn-glycero-3-phosphocholine + H2O = a 1-O-alkyl-sn-glycero-3-phosphocholine + a fatty acid + H(+) (RHEA:36231)

Enzymes curated in Swiss-Prot (4 proteins, 4 organisms):
- Bos taurus (Bovine): PAFAH2, Platelet-activating factor acetylhydrolase 2, cytoplasmic (P79106; physiological direction left-to-right; experimental; PMID:7673213)
- Homo sapiens (Human): PAFAH2, Platelet-activating factor acetylhydrolase 2, cytoplasmic (Q99487; physiological direction left-to-right; by similarity)
- Mus musculus (Mouse): Pafah2, Platelet-activating factor acetylhydrolase 2, cytoplasmic (Q8VDG7; physiological direction left-to-right; by similarity)
- Rattus norvegicus (Rat): Pafah2, Platelet-activating factor acetylhydrolase 2, cytoplasmic (P83006; physiological direction left-to-right; by similarity)

Literature: PMID:7673213
